Pathway figure: Future directions for the management of pain in osteoarthritis
Paper: Future directions for the management of pain in osteoarthritis. Nidhi Sofat, et al. Int J Clin Rheumtol. 2014 Apr;9(2):197-276. PMC4089899, F3

Caption: (A) Left: normal joint structure; right: changes taking place in the synovial joint during the development of OA. (B) Bone cells (osteoblasts. osteoclasts and osteocytes), fibroblasts, macrophages and mast cells from the SCB invade the CC and the NCC, via microfractures in the bone–cartilage interface. The disruption of the osteochondral junction promotes production of enzymes, growth factors and molecules (ADAMTS-4, ADAMTS-5, AGEs, BMPs, FGF-18, MMP-3, MMP-13, NGF, TGF-β and VEGF) by the invading cells and chondrocytes stimulating innervation and vascularization ultimately recruiting NVBs (BV and PNF) from the HC. (C) Inflammation in the synovium or synovitis causes joint swelling and effusion. Hyperplasia is seen in the synovial tissue resulting in the formation of a HSL followed by the infiltration of inflammatory cells – possibly owing to a systemic response or secondary to cartilage degradation or bone marrow lesion formation. Factors, enzymes and cytokines (GM-CSF, IL-1 family, IL-6 family, MMPs, NGF, TNF-α, and VEGF) stimulated via the cells encourage innervation and angiogenesis (NVB: BV and PNF). (D) Peripheral inflammation, cartilage degradation and bone marrow lesions produce numerous inflammatory mediators (e.g., sensitisers: bradykinin, a peptide which causes blood vessels to dilate; E2 stimulates osteoblasts to release factors that stimulate bone resorption by osteoclasts; PGE2; substance P, a neuropeptide belonging to tachykinin neuropeptide family; and TNFR-α) and growth factors (e.g., GDNF and NGF) activating their subsequent receptors (bradykinin receptor B2, EP2, GDNF-α, NK1, TNFR1 and TRKA). The sensitizers work by phosphorylating TRPs: TRPA1 and TRPV1, facilitating the trafficking of the channels to the membrane of the PT. Once in the membrane of the PT, TRPA1 modulates calcium exchange with TRPV1 enhancing the nociceptive activity of both channels. The growth factors are transported down the neuron towards the DRG. Altered sensitization of such signaling pathways decreases the pain threshold in OA patients (RPT). (E) During ST, growth factors (GDNF and NGF) are transmitted into the cell body of the DRG, where they facilitate intracellular signaling pathways, for example, the MAPK cascade upregulating the expression of TRP channels (TRPA1/TRPV1), which are then transported via the neuron into the PNF and PT. Changes in this pathway during OA can switch the activity of the neurons to an altered state encouraging peripheral sensitization and RPT at the impaired site. Signaling pathways activated in the DRG then take effect in central processes.AGE: Advanced glycation end product; BMP: Bone morphogenetic protein; BV: Blood vessel; CC: Calcified cartilage; DRG: Dorsal root ganglion; EP2: Prostaglandin E2 receptor; GM-CSF: Granulocyte macrophage colony-stimulating factor; HC: Haversian canal; HSL: hyperplastic synovial lining; MMP: Matrix metalloproteinase; NCC: Noncalcified cartilage; NVB: Neurovascular bundle; OA: Osteoarthritis; P: Phosphorylation; PGE2: Prostaglandin E2; PNF: Perivascular nerve fiber; PT: Peripheral terminal; RPT: Reducing the pain threshold; SCB: Subchondral bone; ST: Signal transduction; TRP: Transient receptor potential cation channel.Image courtesy of Gayanthi Perera.
